Organism: Homo sapiens
Source: TRRUST v2
Content: regulatory links found by sentence-based text mining and checked by hand

Activated targets (1):
- CDKN1A (cyclin dependent kinase inhibitor 1A): PMID 20693714

Repressed targets (8):
- ACTN4 (actinin alpha 4): PMID 16980305
- AKAP12 (A-kinase anchoring protein 12): PMID 22584896
- ESR1 (estrogen receptor 1): PMID 21078666
- HDC (histidine decarboxylase): PMID 17827213
- MEF2A (myocyte enhancer factor 2A): PMID 11585834
- MEF2C (myocyte enhancer factor 2C): PMID 11585834
- MEF2D (myocyte enhancer factor 2D): PMID 11585834
- MMP10 (matrix metallopeptidase 10): PMID 16873063, 20693714

Targets reported both ways (1):
- HIF1A (hypoxia inducible factor 1 subunit alpha): PMID 20693714, 22172637

Targets, direction not stated (3):
- MAML1 (mastermind like transcriptional coactivator 1): PMID 20203086
- NR4A1 (nuclear receptor subfamily 4 group A member 1): PMID 15623513
- CYP7A1 (cytochrome P450 family 7 subfamily A member 1): PMID 17654698

Transcription factor: HDAC7 (histone deacetylase 7)
